Possible Homo sapiens genes, matched automatically to the figure's text: NOX4, SOD2, SIRT3, HIF1A, MTOR, IMPACT

Caption: Oxidative stress and bone aging mechanism diagram. This diagram depicts the major sources of reactive oxygen species (ROS), including mitochondrial oxidative phosphorylation (OXPHOS) and NADPH oxidase (NOX2/NOX4) systems. The balance between ROS production and antioxidant defense systems (SOD, GSH, peroxiredoxin, vitamins) is shown, with disruption leading to oxidative stress. Key consequences include mitochondrial dysfunction (decreased membrane potential ΔΨm, mPTP activation, impaired mitophagy), activation of signaling pathways (NF-κB, MAPK, SIRT3/SOD2, HIF-1α), and subsequent bone cell dysfunction affecting osteoblasts (reduced activity and differentiation), osteoclasts (enhanced activity), and bone marrow stromal cells (BMSCs)
Paper: Mitochondrial homeostasis in bone aging: Unraveling dysfunctional pathways and developing precision therapies. Yu Zhang, et al. Fundam Res. 2026 May;6(3). PMC13247487, F2
Pathway figure: Oxidative stress and bone aging mechanism diagram
